Molecular structure and signaling pathway activation mechanism of Nrf2
Potential Targets of Natural Products for Improving Cardiac Ischemic Injury: The Role of Nrf2 Signaling Transduction. Haixia Wang, et al. Molecules. 2024 May;29(9). PMC11085255, F1

Molecular structure and signaling pathway activation mechanism of Nrf2. (A): Nrf2 molecular structure; (B): Nrf2 signaling pathway activation mechanism (created with BioRender.com, accessed on 10 March 2024)

Text mining of the figure suggests these Homo sapiens genes: KEAP1, NES, RXRA, CHD6, CUL3
